5,6-Dihydrouracil amidohydrolase
KEGG reaction R02269

Equation:
5,6-Dihydrouracil + H2O <=> 3-Ureidopropionate

Compounds:
  H2O (C00001, H2O)
  5,6-Dihydrouracil (C00429, C4H6N2O2)
  3-Ureidopropionate (C02642, C4H8N2O3)

Substrate-product pairs:
  5,6-Dihydrouracil / 3-Ureidopropionate (RC00632)

Pathways:
  Pyrimidine metabolism (map00240)
  beta-Alanine metabolism (map00410)
  Pantothenate and CoA biosynthesis (map00770)
  Metabolic pathways (map01100)

Modules:
  Pyrimidine degradation, uracil => beta-alanine, thymine => 3-aminoisobutanoate (M00046)

Enzymes:
  dihydropyrimidinase (EC 3.5.2.2)

Orthologs:
  dihydropyrimidinase (DPYS, dht, K01464): human DPYS; Arabidopsis PYD2; E. coli hyuA

Cross-references:
  RHEA: 16124
